EC 4.2.3.40: (Z)-gamma-bisabolene synthase

Reaction catalysed:
- (2E,6E)-farnesyl diphosphate = (Z)-gamma-bisabolene + diphosphate
Comments:
- This sesquiterpenoid enzyme is constitutively expressed in the root, hydathodes and stigma of the plant Arabidopsis thaliana.
- If the leaves of the plant are wounded, e.g. by cutting, the enzyme is also induced close to the wound site.
- The sesquiterpenoids (E)-nerolidol and alpha-bisabolol are also produced by this enzyme as minor products.
Class: Lyases (EC 4.-.-.-) > Carbon-oxygen lyases (EC 4.2.-.-) > Acting on phosphates (EC 4.2.3.-)
Rhea reactions: (2E,6E)-farnesyl diphosphate = (Z)-gamma-bisabolene + diphosphate (RHEA:26081)
Cofactors recorded on its proteins: Mg(2+) (3), Mn(2+) (3)
Pathways recorded on its proteins:
- Secondary metabolite biosynthesis; terpenoid biosynthesis (3)

Swiss-Prot proteins (3 in 2 organisms):
- Arabidopsis thaliana (Mouse-ear cress): TPS12 (Q9T0J9), TPS13 (Q9T0K1)
- Solanum lycopersicum (Tomato) (Lycopersicon esculentum): TPS14 (G5CV54)
